B3GALT2, UDP-Gal:betaGlcNAc beta 1,3-galactosyltransferase, polypeptide 2 (Macaca mulatta)

Lipid-related gene in the LIPID MAPS Proteome Database (LMP013865). Gene ID 712334. UniProt F7FM56.

Alternate names: beta-1,3-galactosyltransferase 2;
Map Location: chromosome:1
KEGG pathways: Glycosphingolipid biosynthesis - lacto and neolacto series; Glycosphingolipid biosynthesis, lacto-series, LacCer => Lc4Cer; Metabolic pathways
GO function: UDP-galactose:beta-N-acetylglucosamine beta-1,3-galactosyltransferase activity (IEA)
GO process: oligosaccharide biosynthetic process (IEA); protein glycosylation (IEA)
GO component: Golgi apparatus (IEA); integral component of membrane (IEA)
Domains: Glycosyl transferase, family 31